# Macrophage: IL10
Organism: Homo sapiens
SIGNOR pathway: SIGNOR-MacroIL10

Interleukin-10 (IL10) is an anti-inflammatory cytokine with important immunoregulatory functions. It is primarily secreted by antigen-presenting cells such as activated T-cells, monocytes, B-cells and macrophages. In macrophages, IL10 pathway drives the M2c polarization. M2c macrophages have potent anti-inflammatory functions, being able to secrete TGF beta and IL10, thus establishing a positive feedback loop for IL10. IL10 binds its receptor and activates the phosphorylation of receptor-associated Janus Kinase-1 (JAK1) and Tyrosine Kinase-2 (TYK2), hence activating STAT3, which in turn translocates into the nucleus where it binds, with high affinity, the promoters of various IL10-responsive genes. IL10 production is positively regulated by STAT3 transcription factor which allows the trascription of several genes, including IL10, TGF beta and Mrc1, among others. FLI1 is also required to promote the expression of IL10. To maintain a pro-inflammatory state, IL10 transcription is downregulated by IRF5.

Causal relations, from stimulus to outcome:
- FLI1 (Friend leukemia integration 1 transcription factor) up-regulates IL10 by transcriptional regulation (indirect).
  Evidence (PMID 20879862; Homo sapiens, macrophage): In terms of cytokine expression, increased FLI-1 levels specifically enhanced IL-10 expression
- IRF5 (Interferon regulatory factor 5) increases the expression of TNF by transcriptional regulation (indirect).
  Evidence (PMID 21240265; Homo sapiens): Among the genes with differences in expression in the M1 and M2 subsets are those regulated by IRF5, including IL12A, IL12B, IL23A, IL1B, TNF, CCL3(encoding MIP-1α), RANTES, CD1A, CD40, CD86 and CCR7
- IRF5 down-regulates IL10 by transcriptional regulation (indirect).
  Evidence (PMID 21240265; Homo sapiens, macrophage): The role of IRF5 in inhibiting the transcription of the gene encoding IL-10 that we have identified here is important given its well- documented immunosuppressive activity.
- IRF5 up-regulates IL1B by transcriptional regulation (indirect).
  Evidence (PMID 26315890; Mus musculus): IL-1b was present in the sera of wild-type mice but was not detected in the sera of IRF5-/- mice
  Evidence (PMID 21240265; Homo sapiens, macrophage): Among the genes with differences in expression in the M1 and M2 subsets are those regulated by IRF5, including IL12A, IL12B, IL23A, IL1B, TNF, CCL3(encoding MIP-1α), RANTES, CD1A, CD40, CD86 and CCR7
- IRF5 represses the expression of IL10 by transcriptional regulation (indirect).
  Evidence (PMID 22025054; Homo sapiens, macrophage): IRF5 is directly recruited to gene promoters associated with the M1 phenotype (including Il12b), but it represses Il10, probably also by binding to an ISRE in the gene promoter
- TNF (Tumor necrosis factor) up-regulates the activity of MAPK14 (indirect).
  Evidence (PMID 16813528; Homo sapiens): These observations suggest that tnf-alpha activates p38 map kinase during the inflammatory response at the injured growth plate, and tnf-alpha-p38 signaling seems to be required for marrow mesenchymal cell proliferation and migration at the growth plate injury site and in cell culture.
- IL1B (Interleukin-1 beta) up-regulates the activity of STAT3 (indirect).
  Evidence (PMID 32454942; Homo sapiens, helper T-lymphocyte): IL-1β, an inflammatory cytokine primarily expressed in activated macrophages, monocytes, and microglia, significantly contributes to MS development. IL-1β promotes differentiation of T cells into Th17 cells via the STAT3 pathway and thereby promotes and aggravates the inflammatory environment in the CNS
- IL10 (Interleukin-10) up-regulates IL10RA by binding.
  Evidence (PMID 10347215; Homo sapiens, macrophage, B-lymphocyte): Functionally active il-10 receptors are composed of two distinct subunits. The il-10 receptor ? Chain is a 110-kda polypeptide that plays the dominant role in mediating high affinity ligand binding and signal transduction. The il-10 receptor ? Subunit (also known as crf2_4) is predicted to be a 40-kda polypeptide that is largely required only for signaling
- IL10 up-regulates the activity of IL10RA by binding.
  Evidence (PMID 26260587; Homo sapiens, macrophage): IL10 is a classic anti-inflammatory cytokine and its molecular signalling pathway has been well characterized in macrophages and T lymphocytes. Secreted IL10 cytokine binds to the IL10 receptor 1 (IL10R1) on membrane surfaces, and IL10R1 dimerizes with IL10R2 to exert its downstream effects.
- STAT3 (Signal transducer and activator of transcription 3) up-regulates IL10 by transcriptional regulation (indirect).
  Evidence (PMID 28713870; Homo sapiens): These data argue that, in TH2 cells, STAT3 is required for T cell IL-10 production, which in turn reinforces its own expression
  Evidence (PMID 22378047; Homo sapiens): IL-10 activates STAT3-mediated expression of genes (Il10, Tgfb1, Mrc1) associated with an M2-like phenotype
- STAT3 up-regulates M2_polarization (phenotype) (indirect).
  Evidence (PMID 10347215; Homo sapiens): The data presented this far show that the JAK-STAT signaling pathway and specifically Stat3 and Jak1 are required for induction of IL-10-dependent anti-inflammatory and developmental responses in macrophages.
- STAT3 up-regulates TGFB1 by transcriptional regulation (indirect).
  Evidence (PMID 22378047; Homo sapiens, macrophage): IL-10 activates STAT3-mediated expression of genes (Il10, Tgfb1, Mrc1) associated with an M2-like phenotype
- IL10RA (Interleukin-10 receptor subunit alpha) up-regulates Phagocytosis (phenotype) (indirect).
  Evidence (PMID 22933625): Recent findings have shown that IL-10 stimulation of macrophages isolated from skeletal muscles increases the phagocytic activity of macrophages
  Evidence (PMID 19837374): Treatment of monocytes with IL-10 as compared to IL-15 resulted in a two-fold greater level of phagocytosis and binding of latex beads. In summary, IL-10, in comparison to IL-15, induces greater macrophage endocytic function
- IL10RA up-regulates the activity of JAK1 by binding.
  Evidence (PMID 10347215; Homo sapiens, macrophage, B-lymphocyte): Specifically, il-10 effects the activation of jak1 (associated with the il-10 receptor alpha Chain) and tyk2 (associated with the il-10 receptor beta Chain) and induces the activation of stat1, stat3, and, in some cells, stat5.
- IL10RA up-regulates the activity of JAK2 by phosphorylation.
  Evidence (PMID 26260587; Homo sapiens, macrophage): IL10R2 recruits cytoplasmic protein Jak1 followed by phosphorylation of tyrosine at position 705 in the STAT3 (705Y-STAT3) molecule. Phosphorylated STAT3 forms a homodimer, which is then translocated to the nucleus to facilitate transcriptional regulation of target genes.
- IL10RA up-regulates the activity of JAK1.
  Evidence (PMID 26260587; Homo sapiens, macrophage): IL10R2 recruits cytoplasmic protein Jak1 followed by phosphorylation of tyrosine at position 705 in the STAT3 (705Y-STAT3) molecule. Phosphorylated STAT3 forms a homodimer, which is then translocated to the nucleus to facilitate transcriptional regulation of target genes.
- MAPK14 (Mitogen-activated protein kinase 14) up-regulates STAT3 by phosphorylation at Ser727 (NTIDLPMsPRTLDSL).
  Evidence (PMID 18691976; Homo sapiens): Kinase-selective enrichment enables quantitative phosphoproteomics of the kinome across the cell cycle.
  Evidence (PMID 17502367; Homo sapiens): All stats are phosphorylated on at least one serine residue in their tad specifically, ser727 in stats 1 and 3 and ser721 in stat4. Stat serine kinases have been identified through the use of inhibitors, dominant-negative alleles, and in vitro kinase assays. They include mapk (p38mapk: stats 1, 3, 4;erk: stat3, 5;jnk: stat3), pkc_ (stat1, stat3), mtor (stat3), nlk (stat3 (42)), and camkii and ikk_ (stat1 (39, 40, 43)).STAT Serine phosphorylation regulates transcriptional activity (see below).
- MAPK14 up-regulates M2_polarization (phenotype) (indirect).
  Evidence (PMID 22933625): The IL-10-mediated shift in macrophage phenotype in injured muscle may be amplified by activation of mitogen-activated protein kinase (MAPK), especially p38 MAPK, through signaling that is antagonized by MAPK phosphatase-1 (MKP-1).
- JAK2 (Tyrosine-protein kinase JAK2) up-regulates the activity of STAT3 by phosphorylation at Tyr705 (DPGSAAPyLKTKFIC).
  Evidence (PMID 9575217; Homo sapiens, Hep-G2 cell): Activation of wild type stat3: il-6 treatment causes stat3 recruitment to receptor tyrosine phosphopeptides (gp130) where it is phosphorylated on tyrosine 705 (y) by jak kinase
  Evidence (PMID 9575217; Homo sapiens, Hep-G2 cell): Inactive cytoplasmic STATs are recruited to the activated receptor by docking of the STAT SH2 domain to selected receptor tyrosine phosphopeptides, where they are in turn phosphorylated on a single tyrosine by Jak kinases. Has been identified tyrosine 705 of Stat3 as the likely site of phosphorylation by Jak kinases during signal transduction.
- JAK2 up-regulates JAK2 by phosphorylation at Tyr868 (GSVEMCRyDPLQDNT), Tyr221 (IRAKIQDyHILTRKR), Tyr966 (QICKGMEyLGTKRYI).
  Evidence (PMID 20304997; Homo sapiens, HEK-293 cell): Tyrosines 868, 966, and 972 in the kinase domain of jak2 are autophosphorylated and required for maximal jak2 kinase activity
  Evidence (PMID 15143187; Homo sapiens, HEK-293 cell): Autophosphorylation of jak2 on tyrosines 221 and 570 regulates its activity with phosphorylation of tyrosine 221 increasing kinase activity
- JAK2 up-regulates the activity of JAK2 by phosphorylation at Tyr221 (IRAKIQDyHILTRKR), Tyr637 (KFGSLDTyLKKNKNC), Tyr1007 (VLPQDKEyYKVKEPG), Tyr201 (DQTPLAIyNSISYKT), Tyr813 (NSLFTPDyELLTEND), Tyr972 (EYLGTKRyIHRDLAT).
  Evidence (PMID 15143187; Homo sapiens, HEK-293 cell): JAK2 is autophosphorylated on tyrosines 221 and 1007. tyrosines 221 and 570 in JAK2 may serve as regulatory sites in JAK2, with phosphorylation of tyrosine 221 increasing kinase activity and phosphorylation of tyrosine 570 decreasing kinase activity
  Evidence (PMID 19364823; Homo sapiens, HEK-293 cell; 16705160:The effect of Ser523 on Jak2 function was independent of Tyr570-mediated inhibition.): Analysis of in vitro autophosphorylated jak2while cytokine receptor stimulation mediates the phosphorylation of both tyr317 and tyr637, these residues oppositely regulate jak2-dependent signaling: the mutation of tyr317 enhances jak2 function, suggesting a role for the phosphorylation of tyr317 in the inhibition of jak2. Conversely, mutation of tyr637 reduces jak2 signaling, suggesting a role for the phosphorylation of this residue in the activation of jak2.
  Evidence (PMID 9111318; in vitro): Multiple autophosphorylation sites on Jak2, including Y1007 and Y1008. Activation of Jak2 catalytic activity requires phosphorylation of Y1007 in the kinase activation loop.
  Evidence (PMID 17027227; Chlorocebus aethiops, COS-7 cell): Site of Jak2 tyrosine autophosphorylation; namely, tyrosine 201. Jak2 tyrosine residue 201 was the principal mediator of SHP-2 binding as conversion of this tyrosine residue to phenylalanine abolished this interaction
  Evidence (PMID 15121872; Homo sapiens, HEK-293 cell; 16705160:The effect of Ser523 on Jak2 function was independent of Tyr570-mediated inhibition.): Tyrosine 813 is a site of jak2 autophosphorylation critical for activation of jak2 by sh2-b betawe show that phosphorylation of tyrosine 813 is required for the sh2 domain-containing adapter protein sh2-b beta to bind jak2 and to enhance the activity of jak2 and stat5b.
  Evidence (PMID 20304997; Homo sapiens, HEK-293 cell): Tyrosines 868, 966, and 972 in the kinase domain of jak2 are autophosphorylated and required for maximal jak2 kinase activity
- JAK2 down-regulates the activity of JAK2 by phosphorylation at Tyr570 (VRREVGDyGQLHETE), Ser523 (GVSDVPTsPTLQRPT).
  Evidence (PMID 15143187; Homo sapiens, HEK-293 cell): JAK2 is autophosphorylated on tyrosines 221 and 1007. tyrosines 221 and 570 in JAK2 may serve as regulatory sites in JAK2, with phosphorylation of tyrosine 221 increasing kinase activity and phosphorylation of tyrosine 570 decreasing kinase activity
  Evidence (PMID 21841788; Homo sapiens): The jak2 jh2 domain functions as a negative regulator and is presumed to be a catalytically inactive pseudokinase, but the mechanism(s) for its inhibition of jak2 remains unknown. Here we show that jh2 is a dual-specificity protein kinase that phosphorylates two negative regulatory sites in jak2: ser523 and tyr570.
- JAK2 acts, with unknown effect, on JAK2 by phosphorylation at Tyr1007 (VLPQDKEyYKVKEPG).
  Evidence (PMID 9111318; in vitro): Within the Jak2 kinase domain, there is a region that has considerable sequence homology to the regulatory region of the insulin receptor and contains two tyrosines, Y1007 and Y1008, that are potential regulatory sites. Y1007 and Y1008 are sites of trans- or autophosphorylation in vivo and in in vitro kinase reactions. Mutation of Y1007, or both Y1007 and Y1008, to phenylalanine essentially eliminated kinase activity, whereas mutation of Y1008 to phenylalanine had no detectable effect on kinase activity
- JAK2 down-regulates JAK2 by phosphorylation at Tyr317 (TEQDLQLyCDFPNII).
  Evidence (PMID 19364823; Homo sapiens, HEK-293 cell; 16705160:the phosphorylation of Jak2 on Ser523 inhibits Jak2 activity and represents a novel mechanism for the regulation of Jak2-dependent cytokine signaling.): Analysis of in vitro autophosphorylated jak2while cytokine receptor stimulation mediates the phosphorylation of both tyr317 and tyr637, these residues oppositely regulate jak2-dependent signaling: the mutation of tyr317 enhances jak2 function, suggesting a role for the phosphorylation of tyr317 in the inhibition of jak2. Conversely, mutation of tyr637 reduces jak2 signaling, suggesting a role for the phosphorylation of this residue in the activation of jak2.
- TGFB1 (Transforming growth factor beta-1 proprotein) up-regulates the activity of TGFB1 by binding.
  Evidence (PMID 16885528; Homo sapiens): The active form of TGF-beta is a dimer stabilized by hydrophobic interactions and usually further strengthened by an intersubunit disulfide bridge.
- JAK1 (Tyrosine-protein kinase JAK1) up-regulates the activity of STAT3 by phosphorylation at Tyr705 (DPGSAAPyLKTKFIC).
  Evidence (PMID 19723038; Homo sapiens): The activation of stat-3 is regulated by phosphorylation of tyrosine 705 by receptor and nonreceptor protein tyrosine kinases. These include epidermal growth factor receptor (egfr) kinase, src, janus-activated kinases (jak), and extracellular signal-regulated kinase (erk).
  Evidence (PMID 26260587; Mus musculus): IL10R2 recruits cytoplasmic protein Jak1 followed by phosphorylation of tyrosine at position 705 in the STAT3 (705Y-STAT3) molecule. Phosphorylated STAT3 forms a homodimer, which is then translocated to the nucleus to facilitate transcriptional regulation of target genes.
- JAK1 up-regulates the activity of STAT3 by binding.
  Evidence (PMID 24710148; Homo sapiens): The binding of lif to the lifr induces its heterodimerization with gp130. The formation of this complex results in the activation of the receptor-associated janus kinases (jaks), in the phosphorylation of receptor docking sites, and finally in the recruitment of src homology-2 (sh2) domain containing proteins such as stat3 (signal transducer and activator of transcription 3).
- JAK1 up-regulates the activity of IL10RA by phosphorylation at Tyr496 (PPALAKGyLKQDPLE), Tyr446 (AAVAFQGyLRQTRCA).
  Evidence (PMID 10433356): Binding of IL-10 to the extracellular domain of IL-10R1 activates phosphorylation of the receptor-associated Janus tyrosine kinases, JAK1 and Tyk2. These kinases then phosphorylate specific tyrosine residues (Y446 and Y496) on the intracellular domain of the IL-10R1 chain. Once phosphorylated, these tyrosine residues (and their flanking peptide sequences) serve as temporary docking sites for the latent transcription factor, STAT3 (signal transducer and activator of transcription-3).
- M2_polarization (phenotype) increases the expression of IL10 (indirect).
  Evidence (PMID 22933625): P38 activation contributes to the macrophage phenotype switch in injured muscle, which could elevate production of IL-10 (63), creating positive feedback for the phenotype switch
- M2_polarization (phenotype) up-regulates IL10 (indirect).
  Evidence (PMID 32454942; Homo sapiens, macrophage): Macrophages and microglia show a high plasticity and have been arbitrarily classified into "M1" (proinflammatory) and "M2" (prorepair, anti-inflammatory) phenotypes depending on their activation state, although it is now widely accepted that this classification is hugely oversimplified, particularly for microglia, and only partially reflects the real situation. M2 polarized cells express a variety of anti-inflammatory mediators, such as IL-4, IL-10, and transforming growth factor-β (TGF-β), and contribute to immunoregulation
- Phagocytosis (phenotype) down-regulates the quantity of IL1B (indirect).
  Evidence (PMID 22933625; macrophage): Furthermore, phagocytosis of apoptotic neutrophils by M1 macrophages increased production of the Th2 cytokine TGFβ by the macrophages, while reducing expression of the Th1 cytokines IL-1β and TNF-α, reflecting a shift toward an M2 phenotype
- Phagocytosis (phenotype) down-regulates the quantity of TNF (indirect).
  Evidence (PMID 22933625; macrophage): Furthermore, phagocytosis of apoptotic neutrophils by M1 macrophages increased production of the Th2 cytokine TGFβ by the macrophages, while reducing expression of the Th1 cytokines IL-1β and TNF-α, reflecting a shift toward an M2 phenotype
- Phagocytosis (phenotype) up-regulates the quantity of TGFB1 (indirect).
  Evidence (PMID 22933625; macrophage): Furthermore, phagocytosis of apoptotic neutrophils by M1 macrophages increased production of the Th2 cytokine TGFβ by the macrophages, while reducing expression of the Th1 cytokines IL-1β and TNF-α, reflecting a shift toward an M2 phenotype

Genes: FLI1, IL10, IL10RA, IL1B, IRF5, JAK1, JAK2, MAPK14, STAT3, TGFB1, TNF